SMARCAD1 (Homo sapiens): relations recorded in Comparative Toxicogenomics Database
Gene-to-gene relations here were derived automatically, often by joining two papers through a shared chemical. They need not mean that one gene acts on the other.

SMARCAD1 has its state changed by AQP7 [PMID 11972053, 32406909]; AQP9 [PMID 11972053, 19341753, 32406909]; AS3MT [PMID 28537708, 32406909]; CTSL [PMID 23968587, 32406909]; GSTO1 [PMID 16930657, 32406909]; PNP [PMID 12928150, 19248796, 32406909]; SLCO1B1 [PMID 16479312, 32406909].
SMARCAD1 is affected by (-)-epigallocatechin 3-gallate [PMID 22079256]; 4,4'-sulfonyldiphenol [PMID 31601247]; FR900359 [PMID 37730182]; Gold [PMID 25523186]; Licochalcone B [PMID 33647349]; N(alpha)-methyl-L-tryptophan [PMID 31054353]; aflatoxin M1 [PMID 30928695]; aristolochic acid A [PMID 33212167]; arsenite(3-) [PMID 32406909]; atrazine [PMID 22378314]; benzo[a]pyrene diol epoxide I [PMID 19150397]; caffeine [PMID 35688186]; coumarin [PMID 35688186]; paracetamol [PMID 21420995, 33387578]; perfluorooctane-1-sulfonic acid [PMID 27153767]; potassium chromate [PMID 22079256]; quercetin [PMID 35688186]; sunitinib [PMID 31533062]; trichostatin A [PMID 28542535]; valproic acid [PMID 25979313, 29154799].
SMARCAD1 is in a complex with G3BP1.